Floral Scents and Fruit Aromas: Functions, Compositions, Biosynthesis, and Regulation
Floral Scents and Fruit Aromas: Functions, Compositions, Biosynthesis, and Regulation. Salma Mostafa, et al. Front Plant Sci. 2022;13:860157. PMC8961363, F3

Fatty acid derivative biosynthetic pathway. Fatty acid precursors (linoleic and linolenic acids) enter the LOX pathway and are converted to 9- and 13-hydroperoxide, which are oxidized and converted to volatiles by hydroperoxide lyase (HPL) and alcohol dehydrogenase (ADH). AAT, alcohol acyltransferase; ADH, alcohol dehydrogenase; AOS, allene oxide synthase; HPL, hydroperoxide lyase; LOX, lipoxygenase; PUFAs, polyunsaturated fatty acids.

Possible Homo sapiens genes, matched automatically to the figure's text: C9, ACY1, C6
